Flavonoid biosynthesis in Eustoma russellianum (Showy prairie gentian) (Eustoma grandiflorum)

Class: Secondary metabolite biosynthesis

Member: Chalcone--flavanone isomerase, gene CHI, UniProt Q6BEH3, EC 5.5.1.6
  a chalcone = a flavanone.
  Function: Catalyzes the intramolecular cyclization of bicyclic chalcones into tricyclic (S)-flavanones. Responsible for the isomerization of 4,2',4',6'-tetrahydroxychalcone (also termed chalcone) into naringenin (By similarity).
Member: Flavonol synthase/flavanone 3-hydroxylase, gene FLS, UniProt Q9M547, EC 1.14.11.9, 1.14.20.6
  a (2R,3R)-dihydroflavonol + 2-oxoglutarate + O2 = a flavonol + succinate + CO2 + H2O [RHEA:21088]
  a (2S)-flavan-4-one + 2-oxoglutarate + O2 = a (2R,3R)-dihydroflavonol + succinate + CO2 [RHEA:18621]
  Cofactors: Fe cation, L-ascorbate
  Location: Cytoplasm
